Organism: Homo sapiens

Regulation collected from pathway and interaction resources:
MARCHF1 (E3 ubiquitin-protein ligase MARCHF1) inhibits [this gene product] [SIGNOR; PMID 19117940]
MARCHF8 (E3 ubiquitin-protein ligase MARCHF8) inhibits [this gene product] [SIGNOR; PMID 19117940]
CIITA (MHC class II transactivator) induces transcription of [this gene product] [SIGNOR, TRRUST; PMID 10886240]
RFX5 (DNA-binding protein RFX5) induces transcription of [this gene product] [KEGG, TRRUST, DoRothEA confidence A; PMID 11258423]
RFXANK (DNA-binding protein RFXANK) induces transcription of [this gene product] [TRRUST; PMID 11258423]
RFXAP (Regulatory factor X-associated protein) induces transcription of [this gene product] [TRRUST; PMID 11258423]
Polyubiquitination at Lys254 by MARCHF8 [SIGNOR; PMID 19117940]; MARCHF1 [SIGNOR; PMID 19117940]

Intercellular roles and location: cell surface, cell surface ligand, extracellular, intracellular, ligand, plasma membrane, plasma membrane transmembrane, transmembrane

Target: HLA-DRB4
Identifier: P13762
Protein name: HLA class II histocompatibility antigen, DR beta 4 chain